holo-[lovastatin nonaketide synthase] (cpd41773) in ModelSEED biochemistry

Formed in:
- H2O + dihydromonacolin L-[lovastatin nonaketide synthase] <=> H+ + dihydromonacolin L acid + holo-[lovastatin nonaketide synthase] (rxn48692)
Consumed in:
- 11 NADPH + S-Adenosyl-L-methionine + 19 H+ + 9 Malonyl-CoA + holo-[lovastatin nonaketide synthase] <=> 6 H2O + 11 NADP + 9 CoA + 9 CO2 + S-Adenosyl-homocysteine + dihydromonacolin L-[lovastatin nonaketide synthase] (rxn49212)